Activation, AhR leads to Induction, CYP1A2/CYP1A5
Key event relationship 869, AOP-Wiki
Upstream event: Activation, AhR
Downstream event: Induction, CYP1A2/CYP1A5

Taxa (evidence): mammals (high), chicken (high), fish (high)
Life stages: All life stages (high)
Sex: Unspecific (high)

Part of:
- Aryl hydrocarbon receptor activation leading to uroporphyria (AOP 131)
- AhR activation in the thyroid leading to Subsequent Adverse Neurodevelopmental Outcomes in Mammals (AOP 459)

Description:
Figure 1. The molecular mechanism of activation of gene expression by Aryl hydrocarbon receptor 1 (AHR1).
The molecular mechanism for AHR-mediated activation of gene expression is presented in Figure 1. In its unliganded form, the AHR is part of a cytosolic complex containing heat shock protein 90 (HSP90), the HSP90 co-chaperone p23 and AHR-interacting protein (AIP)[1]. Upon ligand binding, the AHR migrates to the nucleus where it dissociates from the cytosolic complex and forms a heterodimer with Ahr nuclear translocator (ARNT)[2]. The AHR-ARNT complex then binds to a xenobiotic response element (XRE) found in the promoter of an AHR-regulated gene and recruits co-regulators such as CREB binding protein/p300, steroid receptor co-activator (SRC) 1, SRC-2, SRC-3 and nuclear receptor interacting protein 1, leading to induction of gene expression[1].

Weight of evidence:
WOE is strong for this KER.

Biological plausibility:
There is a strong mechanistic understanding of AHR-mediated induction of CYP1A genes[1].

Empirical evidence:
Include consideration of temporal concordance here
It is well established that the extent of CYP1A induction is directly proportional to the strength of ligand binding to the AHR[3][4][5]. Two sites within the ligand binding domain (LBD)of the AHR have been identified (positions 375 and 319 in mammals; equivalent to positions 380 and 324 in birds) as being responsible for the range of binding affinities of dioxin-like compound (DLCs) and their corresponding efficacy (transactivation potential).[4][3][6][7][8][9][10] A similar investigation in sturgeon (fish) revealed that the residue at position 388 of the LBD of AHR2 was responsible for differences in sensitivity between White Sturgeon and Lake Sturgeon, both of which are endangered species[11]. Furthermore, Hestermann et al.[12] described that compounds with a high intrinsic efficacy demonstrate a 1:1 relationship between AHR binding affinities and CYP1A protein induction.

Uncertainties and inconsistencies:
There are no knowledge gaps or inconsistencies/conflicting lines of evidence for this KER.

Quantitative understanding:
Is it known how much change in the first event is needed to impact the second? Are there known modulators of the response-response relationships? Are there models or extrapolation approaches that help describe those relationships?
The relationship between chemical structure and response potencies of AHR ligands has been well studied. With additional knowledge of intrinsic efficacy, it is possible to build a computational model of receptor action to predict transactivation potential, as demonstrated by Hestermann et al.[12]. This model was able to explain the less-than additive effect of some DLC mixtures on AHR activation. Quantitative structure-activity relationships (QSARs) have also been developed[13][14].
As mentioned above, the identity of two amino acids within the LBD of the AHR can also be used to predict transactivation sensitivity. This quality has been studied extensively in birds, resulting in the categorization of bird species into 3 groups: type 1, high sensitivity (e.g. chicken); type 2, moderate sensitivity (e.g. ring-necked pheasant); and type 3, low sensitivity (e.g. Japanese quail)[5][4][15]. Furthermore, a non-invasive method for RNA extraction using plucked feathers has been determined[16], making it possible to predict the sensitivity of any bird species to AHR agonists, and mediating the selection of priority species for risk assessment purposes.

Taxonomic applicability:
Multiple AHR isoforms have been isolated and characterized in mammals, fish and birds[17]. Mammals possess a single AHR that controls the expression of CYP1A2, while birds and fish possess 2 AHR isoforms (AHR-1 and AHR-2), with AHR-1 being homologous to the mammalian AHR. The avian orthologue to CYP1A2 is CYP1A5[18]. Most fish species only express a single CYP1A gene[19].

References:
- ↑ 1.0 1.1 1.2 Fujii-Kuriyama, Y., and Kawajiri, K. (2010). Molecular mechanisms of the physiological functions of the aryl hydrocarbon (dioxin) receptor, a multifunctional regulator that senses and responds to environmental stimuli. Proc.Jpn.Acad.Ser.B Phys.Biol.Sci. 86, 40-53.
- ↑ Mimura, J., and Fujii-Kuriyama, Y. (2003). Functional role of AhR in the expression of toxic effects by TCDD. Biochimica et Biophysica Acta - General Subjects 1619, 263-268.
- ↑ 3.0 3.1 Murray, I. A., Reen, R. K., Leathery, N., Ramadoss, P., Bonati, L., Gonzalez, F. J., Peters, J. M., and Perdew, G. H. (2005). Evidence that ligand binding is a key determinant of Ah receptor-mediated transcriptional activity. Arch. Biochem. Biophys. 442 (1), 59-71.
- ↑ 4.0 4.1 4.2 Karchner, S. I., Franks, D. G., Kennedy, S. W., and Hahn, M. E. (2006). The molecular basis for differential dioxin sensitivity in birds: Role of the aryl hydrocarbon receptor. Proc. Natl. Acad. Sci. U. S. A 103 (16), 6252-6257.
- ↑ 5.0 5.1 Farmahin, R., Jones, S. P., Crump, D., Hahn, M. E., Giesy, J. P., Zwiernik, M. J., Bursian, S. J., and Kennedy, S. W. (2014). Species-specific relative AHR1 binding affinities of 2,3,4,7,8-pentachlorodibenzofuran explain avian species differences in its relative potency. Comp Biochem. Physiol C. Toxicol. Pharmacol 161C, 21-25.
- ↑ Ema, M., Ohe, N., Suzuki, M., Mimura, J., Sogawa, K., Ikawa, S., and Fujii-Kuriyama, Y. (1994). Dioxin binding activities of polymorphic forms of mouse and human arylhydrocarbon receptors. J.Biol.Chem. 269, 27337-27343.
- ↑ Poland, A., Palen, D., and Glover, E. (1994). Analysis of the four alleles of the murine aryl hydrocarbon receptor. Mol.Pharmacol. 46, 915-921.
- ↑ Backlund, M., and Ingelman-Sundberg, M. (2004). Different structural requirements of the ligand binding domain of the aryl hydrocarbon receptor for high- and low-affinity ligand binding and receptor activation. Mol.Pharmacol. 65, 416-425.
- ↑ Pandini, A., Denison, M. S., Song, Y., Soshilov, A. A., and Bonati, L. (2007). Structural and functional characterization of the aryl hydrocarbon receptor ligand binding domain by homology modeling and mutational analysis. Biochemistry 46, 696-708.
- ↑ Pandini, A., Soshilov, A. A., Song, Y., Zhao, J., Bonati, L., and Denison, M. S. (2009). Detection of the TCDD binding-fingerprint within the Ah receptor ligand binding domain by structurally driven mutagenesis and functional analysis. Biochemistry 48, 5972-5983.
- ↑ Doering, J. A., Farmahin, R., Wiseman, S., Beitel, S. C., Kennedy, S. W., Giesy, J. P., and Hecker, M. (2015). Differences in activation of aryl hydrocarbon receptors of white sturgeon relative to lake sturgeon are predicted by identities of key amino acids in the ligand binding domain. Environ. Sci. Technol. 49 (7), 4681-4689.
- ↑ 12.0 12.1 Hestermann, E. V., Stegeman, J. J., and Hahn, M. E. (2000). Relative contributions of affinity and intrinsic efficacy to aryl hydrocarbon receptor ligand potency. Toxicol. Appl. Pharmacol 168 (2), 160-172.
- ↑ Gu, C., Goodarzi, M., Yang, X., Bian, Y., Sun, C., and Jiang, X. (2012). Predictive insight into the relationship between AhR binding property and toxicity of polybrominated diphenyl ethers by PLS-derived QSAR. Toxicol. Lett. 208 (3), 269-274.
- ↑ Li, F., Li, X., Liu, X., Zhang, L., You, L., Zhao, J., and Wu, H. (2011). Docking and 3D-QSAR studies on the Ah receptor binding affinities of polychlorinated biphenyls (PCBs), dibenzo-p-dioxins (PCDDs) and dibenzofurans (PCDFs). Environ. Toxicol. Pharmacol. 32 (3), 478-485.
- ↑ Farmahin, R., Manning, G. E., Crump, D., Wu, D., Mundy, L. J., Jones, S. P., Hahn, M. E., Karchner, S. I., Giesy, J. P., Bursian, S. J., Zwiernik, M. J., Fredricks, T. B., and Kennedy, S. W. (2013). Amino acid sequence of the ligand-binding domain of the aryl hydrocarbon receptor 1 predicts sensitivity of wild birds to effects of dioxin-like compounds. Toxicol. Sci. 131 (1), 139-152.
- ↑ Jones, S. P., and Kennedy, S. W. (2015). Feathers as a source of RNA for genomic studies in avian species. Ecotoxicology. 24 (1), 55-60.
- Hahn, M.E. 2002. Aryl hydrocarbon receptors: diversity and evolution. Chemico-Biol. Interact. 141, 131-160.
- Goldstone, H. M. H., and Stegeman, J. J. (2006). A revised evolutionary history of the CYP1A subfamily: Gene duplication, gene conversion, and positive selection. Journal of Molecular Evolution 62(6), 708-717.
- Rifkind, A. B. (2006). CYP1A in TCDD toxicity and in physiology - With particular reference to CYP dependent arachidonic acid metabolism and other endogenous substrates. Drug Metabolism Reviews 38(1-2), 291-335.